Organism: Homo sapiens
Source: HGNC, functional category of intercellular communication
Parent category: ecm

Members (5):
1. COL12A1, COL15A1, COL9A1, COL9A2, COL9A3

Category: collagen proteoglycan